Pathway: chorismate biosynthesis
Organism: Aspergillus fumigatus (strain ATCC MYA-4609 / CBS 101355 / FGSC A1100 / Af293) (Neosartorya fumigata)

Class: Metabolic intermediate biosynthesis

Sub-pathway: chorismate from D-erythrose 4-phosphate and phosphoenolpyruvate
Step 2 of 7: Pentafunctional AROM polypeptide, gene aroM, UniProt Q4WS76, EC 4.2.3.4, 2.5.1.19, 2.7.1.71, 4.2.1.10, 1.1.1.25
  7-phospho-2-dehydro-3-deoxy-D-arabino-heptonate = 3-dehydroquinate + phosphate [RHEA:21968]
  3-dehydroquinate = 3-dehydroshikimate + H2O [RHEA:21096]
  shikimate + NADP(+) = 3-dehydroshikimate + NADPH + H(+) [RHEA:17737]
  shikimate + ATP = 3-phosphoshikimate + ADP + H(+) [RHEA:13121]
  3-phosphoshikimate + phosphoenolpyruvate = 5-O-(1-carboxyvinyl)-3-phosphoshikimate + phosphate [RHEA:21256]
  Cofactors: Zn(2+)
  Location: Cytoplasm
  Evidence for the pathway: by sequence model
Step 3 of 7: Pentafunctional AROM polypeptide, gene aroM, UniProt Q4WS76, EC 4.2.3.4, 2.5.1.19, 2.7.1.71, 4.2.1.10, 1.1.1.25
  7-phospho-2-dehydro-3-deoxy-D-arabino-heptonate = 3-dehydroquinate + phosphate [RHEA:21968]
  3-dehydroquinate = 3-dehydroshikimate + H2O [RHEA:21096]
  shikimate + NADP(+) = 3-dehydroshikimate + NADPH + H(+) [RHEA:17737]
  shikimate + ATP = 3-phosphoshikimate + ADP + H(+) [RHEA:13121]
  3-phosphoshikimate + phosphoenolpyruvate = 5-O-(1-carboxyvinyl)-3-phosphoshikimate + phosphate [RHEA:21256]
  Cofactors: Zn(2+)
  Location: Cytoplasm
  Function: The AROM polypeptide catalyzes 5 consecutive enzymatic reactions in prechorismate polyaromatic amino acid biosynthesis.
  Evidence for the pathway: by sequence model
Step 4 of 7: Pentafunctional AROM polypeptide, gene aroM, UniProt Q4WS76, EC 4.2.3.4, 2.5.1.19, 2.7.1.71, 4.2.1.10, 1.1.1.25
  7-phospho-2-dehydro-3-deoxy-D-arabino-heptonate = 3-dehydroquinate + phosphate [RHEA:21968]
  3-dehydroquinate = 3-dehydroshikimate + H2O [RHEA:21096]
  shikimate + NADP(+) = 3-dehydroshikimate + NADPH + H(+) [RHEA:17737]
  shikimate + ATP = 3-phosphoshikimate + ADP + H(+) [RHEA:13121]
  3-phosphoshikimate + phosphoenolpyruvate = 5-O-(1-carboxyvinyl)-3-phosphoshikimate + phosphate [RHEA:21256]
  Cofactors: Zn(2+)
  Location: Cytoplasm
  Function: The AROM polypeptide catalyzes 5 consecutive enzymatic reactions in prechorismate polyaromatic amino acid biosynthesis.
  Evidence for the pathway: by sequence model
Step 5 of 7: Pentafunctional AROM polypeptide, gene aroM, UniProt Q4WS76, EC 4.2.3.4, 2.5.1.19, 2.7.1.71, 4.2.1.10, 1.1.1.25
  7-phospho-2-dehydro-3-deoxy-D-arabino-heptonate = 3-dehydroquinate + phosphate [RHEA:21968]
  3-dehydroquinate = 3-dehydroshikimate + H2O [RHEA:21096]
  shikimate + NADP(+) = 3-dehydroshikimate + NADPH + H(+) [RHEA:17737]
  shikimate + ATP = 3-phosphoshikimate + ADP + H(+) [RHEA:13121]
  3-phosphoshikimate + phosphoenolpyruvate = 5-O-(1-carboxyvinyl)-3-phosphoshikimate + phosphate [RHEA:21256]
  Cofactors: Zn(2+)
  Location: Cytoplasm
  Evidence for the pathway: by sequence model
Step 6 of 7: Pentafunctional AROM polypeptide, gene aroM, UniProt Q4WS76, EC 4.2.3.4, 2.5.1.19, 2.7.1.71, 4.2.1.10, 1.1.1.25
  7-phospho-2-dehydro-3-deoxy-D-arabino-heptonate = 3-dehydroquinate + phosphate [RHEA:21968]
  3-dehydroquinate = 3-dehydroshikimate + H2O [RHEA:21096]
  shikimate + NADP(+) = 3-dehydroshikimate + NADPH + H(+) [RHEA:17737]
  shikimate + ATP = 3-phosphoshikimate + ADP + H(+) [RHEA:13121]
  3-phosphoshikimate + phosphoenolpyruvate = 5-O-(1-carboxyvinyl)-3-phosphoshikimate + phosphate [RHEA:21256]
  Cofactors: Zn(2+)
  Location: Cytoplasm
  Evidence for the pathway: by sequence model
